MNXR187620: reaction in the MetaNetX namespace

Reaction: cathasterone + Reduced flavin + O2 = Flavin + teasterone + H2O
Not balanced or not checked.

The same reaction in each source database:
- ModelSEED rxn47763: O2 + Cathasterone + Reduced flavin = H2O + H+ + Flavin + Teasterone
